elovl4a (ZFIN:ZDB-GENE-040426-1767)
Organism: Danio rerio
Type: Gene Ontology causal activity model

Annotated activities:
- elovl4a acts causally upstream of or within very long-chain fatty acid biosynthetic process [direct assay: PMID 20601113]